Cpsf3 (MGI:MGI:1859328)
GO-CAM causal activity model. Organism: Mus musculus.

Other statements:
- Cpsf3 (part of mRNA cleavage and polyadenylation specificity factor complex) [direct assay: PMID 16115198]